Organism: Chromobacterium violaceum (strain ATCC 12472 / DSM 30191 / JCM 1249 / CCUG 213 / NBRC 12614 / NCIMB 9131 / NCTC 9757 / MK)

Sub-pathway: isopentenyl diphosphate from 1-deoxy-D-xylulose 5-phosphate
Step 1 of 6: 1-deoxy-D-xylulose 5-phosphate reductoisomerase, gene dxr (CV_2202), UniProt Q7NVY8, EC 1.1.1.267
  1-deoxy-D-xylulose 5-phosphate + NADPH + H(+) => 2-C-methyl-D-erythritol 4-phosphate + NADP(+) [RHEA:13717]
  Cofactors: Mg(2+), Mn(2+)
  Evidence for the pathway: by sequence model
Step 2 of 6: 2-C-methyl-D-erythritol 4-phosphate cytidylyltransferase, gene ispD (CV_1258), UniProt Q7NYL6, EC 2.7.7.60
  2-C-methyl-D-erythritol 4-phosphate + CTP + H(+) = 4-CDP-2-C-methyl-D-erythritol + diphosphate [RHEA:13429]
  Function: Catalyzes the formation of 4-diphosphocytidyl-2-C-methyl-D-erythritol from CTP and 2-C-methyl-D-erythritol 4-phosphate (MEP).
  Evidence for the pathway: by sequence model
Step 3 of 6: 4-diphosphocytidyl-2-C-methyl-D-erythritol kinase, gene ispE (CV_4059), UniProt Q7NQS8, EC 2.7.1.148
  4-CDP-2-C-methyl-D-erythritol + ATP = 4-CDP-2-C-methyl-D-erythritol 2-phosphate + ADP + H(+) [RHEA:18437]
  Function: Catalyzes the phosphorylation of the position 2 hydroxy group of 4-diphosphocytidyl-2C-methyl-D-erythritol.
  Evidence for the pathway: by sequence model
Step 4 of 6: 2-C-methyl-D-erythritol 2,4-cyclodiphosphate synthase, gene ispF (CV_1259), UniProt Q7NYL5, EC 4.6.1.12
  4-CDP-2-C-methyl-D-erythritol 2-phosphate = 2-C-methyl-D-erythritol 2,4-cyclic diphosphate + CMP [RHEA:23864]
  Cofactors: a divalent metal cation
  Evidence for the pathway: by sequence model
Step 5 of 6: 4-hydroxy-3-methylbut-2-en-1-yl diphosphate synthase (flavodoxin), gene ispG (CV_3538), UniProt Q7NS88, EC 1.17.7.3
  (2E)-4-hydroxy-3-methylbut-2-enyl diphosphate + oxidized [flavodoxin] + H2O + 2 H(+) = 2-C-methyl-D-erythritol 2,4-cyclic diphosphate + reduced [flavodoxin] [RHEA:43604]
  Cofactors: [4Fe-4S] cluster
  Function: Converts 2C-methyl-D-erythritol 2,4-cyclodiphosphate (ME-2,4cPP) into 1-hydroxy-2-methyl-2-(E)-butenyl 4-diphosphate.
  Evidence for the pathway: by sequence model
Step 6 of 6: 4-hydroxy-3-methylbut-2-enyl diphosphate reductase, gene ispH (CV_3567), UniProt Q7NS59, EC 1.17.7.4
  isopentenyl diphosphate + 2 oxidized [2Fe-2S]-[ferredoxin] + H2O = (2E)-4-hydroxy-3-methylbut-2-enyl diphosphate + 2 reduced [2Fe-2S]-[ferredoxin] + 2 H(+) [RHEA:24488]
  dimethylallyl diphosphate + 2 oxidized [2Fe-2S]-[ferredoxin] + H2O = (2E)-4-hydroxy-3-methylbut-2-enyl diphosphate + 2 reduced [2Fe-2S]-[ferredoxin] + 2 H(+) [RHEA:24825]
  Cofactors: [4Fe-4S] cluster
  Function: Catalyzes the conversion of 1-hydroxy-2-methyl-2-(E)-butenyl 4-diphosphate (HMBPP) into a mixture of isopentenyl diphosphate (IPP) and dimethylallyl diphosphate (DMAPP). Acts in the terminal step of the DOXP/MEP pathway for isoprenoid precursor biosynthesis.
  Evidence for the pathway: by sequence model

Pathway: isopentenyl diphosphate biosynthesis via DXP pathway (isoprenoid biosynthesis) in Chromobacterium violaceum (strain ATCC 12472 / DSM 30191 / JCM 1249 / CCUG 213 / NBRC 12614 / NCIMB 9131 / NCTC 9757 / MK).
